Organism: Homo sapiens
Source: UniProt tissue, tissue

Members (5):
ANO1, CLDN17, KCNJ10, SLC43A2, WWC1

Category: Collecting duct